Sac3d1 (MGI:MGI:1913656)
Organism: Mus musculus
Type: Gene Ontology causal activity model

Annotated activities:
- Sac3d1 acts causally upstream of or within regulation of immune response [PMID 18838617]
- Sac3d1 acts causally upstream of or within spindle assembly [PMID 15322101]
- Sac3d1 acts causally upstream of or within centrosome duplication [PMID 15322101]
- Sac3d1 acts causally upstream of or within negative regulation of receptor signaling pathway via JAK-STAT [PMID 18838617]
- Sac3d1 has protein binding; input Stat5b [PMID 18838617]
Other statements:
- Sac3d1 (located in centrosome) [PMID 15322101]
- Sac3d1 (located in microtubule cytoskeleton) [PMID 15322101]
- Sac3d1 (located in nucleus) [PMID 18838617]
- Sac3d1 (located in spindle) [PMID 15322101]